# ArgR regulon

Organism: Clostridium scindens ATCC 35704
Source: RegPrecise 3
Regulator type: Transcription factor
Regulation mode: repressor (activator)
Size: 6 genes in 2 operons
Method: comparative genomics reconstruction; positions are relative to the first gene's start codon

Regulated operons:
Operon argC-GNAT-argJ-argB-argD
  Site: ATGTATAATTATGCAA at -113 (score 5.7)
  argC (CLOSCI_01771): N-acetyl-gamma-glutamyl-phosphate reductase (EC 1.2.1.38)
  GNAT (CLOSCI_01770): Acetyltransferase, GNAT family (EC 2.3.1.-)
  argJ (CLOSCI_01769): Glutamate N-acetyltransferase (EC 2.3.1.35) / N-acetylglutamate synthase (EC 2.3.1.1)
  argB (CLOSCI_01768): Acetylglutamate kinase (EC 2.7.2.8)
  argD (CLOSCI_01767): Acetylornithine aminotransferase (EC 2.6.1.11)
Operon argG
  Site: TTGCATATTTATAAAA at -107 (score 5.2)
  argG (CLOSCI_01777): Argininosuccinate synthase (EC 6.3.4.5)

Biological process: Arginine biosynthesis
Effector: Arginine
Regulator family: ArgR
Regulator locus tag: CLOSCI_00432
Regulog: ArgR - Clostridia-3
